Urea degradation in Escherichia coli O157:H7 (strain EC4115 / EHEC)

Class: Nitrogen metabolism

Sub-pathway: CO(2) and NH(3) from urea (urease route)
Step 1 of 1: Urease subunit gamma, gene ureA (ECH74115_1321), UniProt B5YUX1, EC 3.5.1.5
  urea + 2 H2O + H(+) = hydrogencarbonate + 2 NH4(+) [RHEA:20557]
  Location: Cytoplasm
  Evidence for the pathway: by sequence model
Step 1 of 1: Urease subunit beta, gene ureB (ECH74115_1322), UniProt B5YUX2, EC 3.5.1.5
  urea + 2 H2O + H(+) = hydrogencarbonate + 2 NH4(+) [RHEA:20557]
  Location: Cytoplasm
  Evidence for the pathway: by sequence model
Step 1 of 1: Urease subunit alpha, gene ureC (ECH74115_1323), UniProt B5YUX3, EC 3.5.1.5
  urea + 2 H2O + H(+) = hydrogencarbonate + 2 NH4(+) [RHEA:20557]
  Cofactors: Ni cation
  Location: Cytoplasm
  Evidence for the pathway: by sequence model
